Organism: Homo sapiens
Source: CORUM
Purification: affinity chromatography technology; anti bait coimmunoprecipitation; molecular sieving
Reference: PMID 15899866

Subunits (12):
- TAF1 (TATA-box binding protein associated factor 1): Transcription initiation factor TFIID subunit 1
- TAF10 (TATA-box binding protein associated factor 10): Transcription initiation factor TFIID subunit 10
- TAF11 (TATA-box binding protein associated factor 11): Transcription initiation factor TFIID subunit 11
- TAF12 (TATA-box binding protein associated factor 12): Transcription initiation factor TFIID subunit 12
- TAF13 (TATA-box binding protein associated factor 13): Transcription initiation factor TFIID subunit 13
- TAF4 (TATA-box binding protein associated factor 4): Transcription initiation factor TFIID subunit 4
- TAF5 (TATA-box binding protein associated factor 5): Transcription initiation factor TFIID subunit 5
- TAF6 (TATA-box binding protein associated factor 6): Transcription initiation factor TFIID subunit 6
- TAF7 (TATA-box binding protein associated factor 7): Transcription initiation factor TFIID subunit 7
- TAF9 (TATA-box binding protein associated factor 9): Transcription initiation factor TFIID subunit 9
- TAF9B (TATA-box binding protein associated factor 9b): Transcription initiation factor TFIID subunit 9B
- TBP (TATA-box binding protein): TATA-box-binding protein

Complex: TFIID-beta complex
Gene expression profiling revealed that Taf9 and Taf9b control the expression of different sets of genes.
Functions: DNA binding; nucleus; DNA-templated transcription initiation; regulation of DNA-templated transcription; regulation of RNA biosynthetic process
